Glutamate Metabolism in Escherichia coli 536
Subsystem of iECP_1309, a genome-scale metabolic model of Escherichia coli 536. It holds 6 reactions and 9 genes.

reaction | equation | compartment | EC | gene rule | PMID
GLUNpp: Glutaminase | L-Glutamine + H2O -> L-Glutamate + Ammonium | periplasm | 6.3.5.2, 4.3.3.6, 6.3.5.5, 1.4.7.1, 6.3.5.4, 3.5.1.2, 6.3.4.2, 1.4.1.13, 3.5.1.38 | ECP_2951 | -
GLNS: Glutamine synthetase | ATP + L-Glutamate + Ammonium -> ADP + L-Glutamine + H+ + Phosphate | cytosol | 6.3.1.2 | ECP_4081 | -
GLUN: Glutaminase | L-Glutamine + H2O -> L-Glutamate + Ammonium | cytosol | 6.3.5.2, 4.3.3.6, 6.3.5.5, 1.4.7.1, 6.3.5.4, 3.5.1.2, 6.3.4.2, 1.4.1.13, 3.5.1.38 | ECP_1755 or ECP_0550 or ECP_1508 | -
GLUDC: Glutamate Decarboxylase | L-Glutamate + H+ -> 4-Aminobutanoate + CO2 | cytosol | 4.1.1.15 | ECP_1489 | -
GLUDy: Glutamate dehydrogenase (NADP) | L-Glutamate + H2O + NADP+ <-> 2-Oxoglutarate + H+ + NADPH + Ammonium | cytosol | 1.4.1.13, 1.4.1.3, 1.4.1.4 | ECP_1707 | -
GLUSy: Glutamate synthase (NADPH) | 2-Oxoglutarate + L-Glutamine + H+ + NADPH -> 2 L-Glutamate + NADP+ | cytosol | 1.4.1.13 | gltB and ECP_3302 | -